Pathway figure: Protein associations and potential functions of SHARPIN in human megakaryocytes and platelets
Paper: SHARPIN at the nexus of integrin, immune, and inflammatory signaling in human platelets. Ana Kasirer-Friede, et al. Proc Natl Acad Sci U S A. 2019 Mar 12;116(11):4983-4988. PMC6421413, F8
Possible Homo sapiens genes, matched automatically to the figure's text: SHARPIN, CD40, OTULIN, SPATA2, CYLD, RELA

Caption: Schematic of protein associations and potential functions of SHARPIN in human megakaryocytes and platelets. (A) Normal SHARPIN expression. SHARPIN associates with αIIbβ3, likely predominantly in resting platelets. In addition, HOIP and HOIL-1 are expressed in platelets and, together with SHARPIN, form LUBAC. Also expressed are OTULIN and SPATA2, involved in Met1 deubiquitination. Stimulation of platelets through receptors for thrombin, LPS, or sCD40L activates LUBAC to add Met1 linear ubiquitin chains (red circles) to NEMO, provoking transautophosphorylation of IKKβ and phosphorylation of IκBα. In nucleated cells, Lys-48-ubiquitination (blue circles) results in proteasomal degradation of IκBα, which frees NF-κB for nuclear translocation. Activation of LUBAC and NF-κB pathway components presumably induces nongenomic responses in anucleate platelets (, ). (B) Effects of SHARPIN knockdown. (Upper) Reduction of SHARPIN levels associated with αIIb may prime αIIbβ3 for talin-mediated activation and fibrinogen binding. (Middle) Reduction in SHARPIN levels may also destabilize LUBAC, thereby reducing Met1 linear ubiquitination and NF-κB activation. (Lower) SHARPIN reduction in the megakaryocyte/platelet lineage also leads to an increase in surface expression of MHC class I molecules and increased release of sCD40L, potentially contributing to platelet function in immunity and inflammation.
